Pathway figure: Combinatorial assembly platform enabling engineering of genetically stable metabolic pathways in cyanobacteria
Paper: Combinatorial assembly platform enabling engineering of genetically stable metabolic pathways in cyanobacteria. George M Taylor, et al. Nucleic Acids Res. 2021 Dec 2;49(21):e123-e123. PMC8643660, F2

Caption: Metabolic design for enhanced lycopene production in Synechocystis. The lycopene overproduction construct encodes four enzymes shown in pink. Native metabolism of Synechocystis is shown in black. DXS (1-deoxy-d-xylulose 5-phosphate synthase) catalyses the synthesis of 1-deoxy-d-xylulose 5-phosphate from pyruvate and glyceraldehyde 3-phosphate. GGPP (Geranylgeranyl diphosphate) is synthesised by CrtE (Geranylgeranyl diphosphate synthase) which catalyses the condensation between FPP (Farnesyl diphosphate) and IPP (Isopentenyl diphosphate). CrtB (phytoene synthase) then catalyses the condensation of two GGPP molecules to generate phytoene. Finally, CrtI (phytoene desaturase) catalyses the synthesis of lycopene (shown in red box) from phytoene, bypassing the native two-enzyme desaturation pathway (CrtP and CrtQ) via ζ-carotene.
